Microbial Cell Components Induced Tolerance to Flagellin-Stimulated Inflammation through Toll-Like Receptor Pathways in Intestinal Epithelial Cells
Microbial Cell Components Induced Tolerance to Flagellin-Stimulated Inflammation through Toll-Like Receptor Pathways in Intestinal Epithelial Cells. Nan Li, et al. Cytokine. ;60(3):806-811. PMC3572906, F3

The diagram of the signaling cascades in TLR pathway. Affected signals by treatments were shaded.

Automatic matches of the figure's words to Homo sapiens gene names (unchecked): MYD88, BTK, TOLLIP, IRAK4, TRAF2, IRAK2, FADD, MAP3K1, MAP4K4, ECSIT, TAB2, IRF3, JUN, CXCL10, TIRAP, CD14
Automatic matches of the figure's words to Mus musculus gene names (unchecked): Myd88, Btk, Tollip, Irak4, Traf2, Irak2, Traf6, Fadd, Map3k1, Map4k4, Ecsit, Tab2, Irf3, Jun, Cxcl10, Tirap, Cd14
